Organism: Homo sapiens

Complexes listed under this subunit:
1. HT_SC_Cluster339: [this subunit], HCCS [Compleat]

Subunit: CPT2